Arrdc2 (MGI:MGI:1918057)
Organism: Mus musculus
Type: Gene Ontology causal activity model

Annotated activities:
- Arrdc2 has no recorded molecular function [no data found: GO_REF:0000015]
Other statements:
- Arrdc2 (located in cytoplasmic vesicle) [sequence orthology: GO_REF:0000008]
- Arrdc2 (located in plasma membrane) [sequence orthology: GO_REF:0000008]